Type: protein
Organism: Homo sapiens

Targets:
- [this protein] destabilizes MYOD1 by post transcriptional regulation. PMID 25815583
- [this protein] up-regulates the activity of EIF4E2/GIGYF1 complex (complex) by relocalization. PMID 30917308
- [this protein] up-regulates the activity of EIF4E2/GIGYF2 complex (complex) by relocalization. PMID 30917308

Regulator: ZFP36
Identifier: P26651
Protein name: mRNA decay activator protein ZFP36